Cyromazine: biotransformation pathway (enviPath, EAWAG-SOIL)

The rate of degradation of cyromazine was examined under laboratory conditions in a number of experiments in various soils. In the laboratory studies cyromazine was degraded with a DT50 of between 2.7 and 56 days, a median value 26.6 days and a realistic worst case of 51.5 days (90th percentile). These values will be the basis for calculation of Predicted Environmental Concentrations (PECs) in soil resulting from the use of cyromazine formulations in Europe. Rapid degradation of cyromazine with half-lives between 2.7 and 4 days is observed in studies performed with soils with high microbial activity (Plücken, 1986, Glänzel 2000). In three Dutch soils (Deneer 2003) cyromazine was found to degrade slower with half-lives ranging from 15 to 56 days with the lowest DT50 value for the soil with the highest micorbial activity. Biological degradation is hence considered to represent the main dissipation process for cyromazine in soil. The microbial activity is therefore assumed to be the main contributing factor to the dissipation rate. In spite of high microbial activity in the acidic UK soil 18 acres (Adam 2003) a DT50 value of 50 days was observed. Besides microbial activity, the difference of the behaviour of cyromazine in the various soils can be explained by a difference in bioavailability depending on the soil adsorption as a function of protonation and soil pH. The pKa value of cyromazine is 5.2 indicating a weak tendency for cation binding to more acidic soils and consequently lower availability for biodegradation. A dependence of the degradation of cyromazine on the temperature conditions of the study is observed. A decrease in the temperature from 20°C to 10°C results in an increase of the half-life of about a factor of two. No clear correlation between the soil characteristics (e.g. clay content) and the degradation rate of cyromazine was found. Under anaerobic conditions, degradation of the parent compound continues but it proceeds at a lower rate. Melamine is the major soil metabolite of cyromazine. The amount of melamine observed depends on the ratio of its rate of formation to its rate of degradation and is thus variable. Laboratory studies revealed peak values of melamine between 31 and 75% of applied radioactivity occurring between 19 and 120 days of incubation. The dissipation half-life of the main metabolite melamine was determined in six cyromazine laboratory studies where the degradation of melamine was calculated taking formation and decline into account. Additionally, three studies were performed with melamine directly applied to soil. The resulting half-lives range from 88 to 217 days with a mean value of 154 days and a realistic worst case (90th percentile) of 199 days.